PMID:15781341 mouse
Organism: Mus musculus
Type: Gene Ontology causal activity model
Gene products: Crk, Daxx, Ifna, Ifnz, Socs1, Stat1, Tyk2

Activities:
1. activity of Ifnz [direct assay: PMID 15781341]
   part of: cell population proliferation (occurs in megakaryocyte) [PMID 15781341]

2. activity of Ifna [direct assay: PMID 15781341]
   part of: cell population proliferation (occurs in megakaryocyte) [PMID 15781341]

3. activity of Tyk2 [genetic interaction: PMID 15781341]
   part of: cell population proliferation (occurs in megakaryocyte) [PMID 15781341]

4. activity of Stat1 [genetic interaction: PMID 15781341]
   part of: cell population proliferation (occurs in megakaryocyte) [PMID 15781341]

5. activity of Crk [genetic interaction: PMID 15781341]
   part of: cell population proliferation (occurs in megakaryocyte) [PMID 15781341]

6. activity of Daxx [genetic interaction: PMID 15781341]
   part of: cell population proliferation (occurs in megakaryocyte) [PMID 15781341]

7. activity of Ifna [direct assay: PMID 15781341]
   part of: gene expression (occurs in megakaryocyte; input Socs1; input Daxx) [PMID 15781341]

8. activity of Ifnz [direct assay: PMID 15781341]
   part of: gene expression (occurs in megakaryocyte; input Socs1; input Daxx) [PMID 15781341]

9. activity of Ifna [direct assay: PMID 15781341]
   part of: protein phosphorylation (input Crk) [PMID 15781341]

10. activity of Ifnz [direct assay: PMID 15781341]
   part of: protein phosphorylation (input Crk) [PMID 15781341]
Other statements:
- Crk
- Daxx
- Ifna
- Ifnz
- Stat1
- Tyk2
- cell population proliferation
- megakaryocyte
- molecular_function